Performance Assessment of the Network Reconstruction Approaches on Various Interactomes
Performance Assessment of the Network Reconstruction Approaches on Various Interactomes. M. Kaan Arici, et al. Front Mol Biosci. 2021;8:666705. PMC8523993, F8

Reconstructed signaling pathways in glioblastoma (WP2261) are predicted by PCSF are red, PRF are yellow, HDF are cyan, and nodes that are not found by any algorithm are colored light blue. Additionally, red rings represent the nodes that are incorrectly propagated. Green edges are the correct ones that are present in GBM pathway, while incorrect edges included by any algorithm are colored brown.

Possible Homo sapiens genes, matched automatically to the figure's text: PIK3R1, PIK3CA, PIK3CB, PIK3R2, PIK3CD, ATM, PDPK1, TP53, EP300, BRCA2, BRCA1, FOXO4, FOXO3, FOXO1, MSH6, GAB1, SRC, TSC1, TSC2, PIK3CG, CDK6, CDK4, RB1, PDGFRB, EGFR, FGFR2, ERBB2, IGF1R, ERBB3, E2F1, CDK2, CCNE1, GRB2, CBL, MAP2K6, NRAS, HRAS, MAP2K7, MAP2K1, KRAS, MAP2K4, MAP2K5, MAP2K2, PIK3C2A, PIK3C2B, SPRY2, MAPK3, MAPK1, LPA, PRKCA, PRKCH, PRKCI, PRKCG, PRKCQ, PRKCB, PRKCZ, PRKCD, NF1, APOH, FBLN5, APP, MMP12
